Organism: Homo sapiens

Regulation collected from pathway and interaction resources:
- SYK (Tyrosine-protein kinase SYK) activates [this gene product] [BioGRID, CellTalkDB, HINT, HPRD, HPRD-phos, InnateDB, KEGG, LRdb, Li2012, PhosphoNetworks, PhosphoPoint, PhosphoSite, SIGNOR, Wang, iPTMnet, phosphoELM; PMID 11141335, 9632805, 15136586, 7487883, 8663460, 9268059, 8756631, 9280292, 9295288]
- HCK (Tyrosine-protein kinase HCK) activates [this gene product] [HPRD, KEGG, PhosphoPoint, Reactome, SPIKE, Wang; PMID 9268059, 16189514]
- LYN (Tyrosine-protein kinase Lyn) activates [this gene product] [HPRD, HPRD-phos, InnateDB, PhosphoNetworks, PhosphoPoint, PhosphoSite, Reactome, SIGNOR, Wang, iPTMnet, phosphoELM; PMID 8756631, 9268059]
- SRC (Proto-oncogene tyrosine-protein kinase Src) activates [this gene product] [KEGG, KEGG-MEDICUS, Li2012, Reactome, dbPTM; PMID 18083107, 8756631]
- ACP1 (Low molecular weight phosphotyrosine protein phosphatase) acts on [this gene product] [DEPOD; PMID 17537991]
- BLK (Tyrosine-protein kinase Blk) activates [this gene product] [HPRD, HPRD-phos, PhosphoNetworks, PhosphoPoint, PhosphoSite, SIGNOR, iPTMnet, phosphoELM; PMID 8756631]
- CXCL9 (C-X-C motif chemokine 9) acts on [this gene product] [CellTalkDB, HuRI; PMID 32103204]
- FYN (Tyrosine-protein kinase Fyn) activates [this gene product] [HPRD, HPRD-phos, PhosphoNetworks, PhosphoPoint, PhosphoSite, Reactome, SIGNOR, iPTMnet, phosphoELM; PMID 8756631]
- LCN2 (Neutrophil gelatinase-associated lipocalin) acts on [this gene product] [Cellinker, Wojtowicz2020; PMID 32822567]
- MYC (Myc proto-oncogene protein) inhibits [this gene product] [SPIKE; PMID 17093053]
- SEMA3G (Semaphorin-3G) acts on [this gene product] [Cellinker, Wojtowicz2020; PMID 32822567]
- Signalling regulators without a cited paper, each activates [this gene product]: IGHV4-38-2, IGHV4-39, NCOA1 [KEGG]; PIK3CG [Wang]
- FOXP3 (Forkhead box protein P3) regulates transcription of [this gene product] [HTRIdb; PMID 20554955]
- Small molecules without a cited paper, each acts on [this gene product]: 31703, 36314 [CancerDrugsDB]
- Phosphorylation at Tyr280 by FYN [HPRD, KEA, PhosphoNetworks; PMID 8756631]; LYN [HPRD, KEA, PhosphoNetworks; PMID 8756631]; SYK [HPRD, KEA, PhosphoNetworks; PMID 8756631]; BLK [HPRD, KEA, PhosphoNetworks; PMID 8756631]
- Phosphorylation at Tyr281 by FYN [HPRD, KEA, PhosphoSite, phosphoELM; PMID 8756631]; LYN [HPRD, KEA, PhosphoSite, phosphoELM; PMID 8756631]; SYK [HPRD, KEA, Li2012, PhosphoSite, SIGNOR, phosphoELM; PMID 8756631]; BLK [HPRD, KEA, PhosphoSite, phosphoELM; PMID 8756631]
- Phosphorylation at Tyr287 by FYN [HPRD, KEA; PMID 8756631]; LYN [HPRD, KEA, PhosphoNetworks; PMID 8756631]; SYK [HPRD, KEA, PhosphoNetworks; PMID 8756631]; BLK [HPRD, KEA, PhosphoNetworks; PMID 8756631]
- Phosphorylation at Tyr288 by SRC [Li2012, Reactome, dbPTM; PMID 18083107, 8756631]; FYN [HPRD, KEA, PhosphoSite, Reactome, SIGNOR, phosphoELM; PMID 8756631]; LYN [HPRD, KEA, PhosphoSite, Reactome, phosphoELM; PMID 8756631]; SYK [HPRD, KEA, Li2012, PhosphoSite, phosphoELM; PMID 8756631]; BLK [HPRD, KEA, PhosphoSite, SIGNOR, phosphoELM; PMID 8756631]
- Phosphorylation at Tyr303 by FYN [HPRD, KEA, PhosphoNetworks; PMID 8756631]; LYN [HPRD, KEA, PhosphoNetworks; PMID 8756631]; SYK [HPRD, KEA; PMID 8756631]; BLK [HPRD, KEA, PhosphoNetworks; PMID 8756631]
- Phosphorylation at Tyr304 by FYN [HPRD, KEA, PhosphoSite, Reactome, SIGNOR, phosphoELM; PMID 8756631]; LYN [HPRD, KEA, PhosphoSite, Reactome, SIGNOR, phosphoELM; PMID 8756631]; SYK [HPRD, KEA, Li2012, PhosphoSite, SIGNOR, phosphoELM; PMID 8756631]; BLK [HPRD, KEA, PhosphoSite, SIGNOR, phosphoELM; PMID 8756631]; SRC [Li2012, Reactome, dbPTM; PMID 8756631]
- Binding partners, no direction known: LGALS3 [HPRD, SPIKE; PMID 10704522, 16189514]; PIK3R1 [BioGRID, HPRD, InnateDB; PMID 8631888, 9268059]

Intercellular roles and location: adhesion, cell adhesion, cell surface, extracellular, intracellular, plasma membrane, plasma membrane transmembrane, receptor, transmembrane, transmembrane predicted

Target: FCGR2A
Identifier: P12318
Protein name: Low affinity immunoglobulin gamma Fc region receptor II-a